OptFlux repository model iMA871: Phenylalanine, tyrosine and tryptophan biosynthesis (aromatic amino acids)
Organism: an organism that the file does not name
19 reactions and 19 genes.

- 5-O-(1-Carboxyvinyl)-3-phosphoshikimate_C10H13O10P -> Orthophosphate_H3O4P + Chorismate_C10H10O6 in the cytoplasm. Chorismate synthase (EC 4.2.3.5), no gene assigned.
- Chorismate_C10H10O6 -> Prephenate_C10H10O6 in the cytoplasm. Chorismate mutase (EC 5.4.99.5), encoded by g41927.
- Prephenate_C10H10O6 -> H2O_H2O + Phenylpyruvate + CO2_CO2 in the cytoplasm. Prephenate dehydratase (EC 4.2.1.51), encoded by g54937.
- H2O_H2O + D-Erythrose 4-phosphate_C4H9O7P + Phosphoenolpyruvate_C3H5O6P -> 2-Dehydro-3-deoxy-D-arabino-heptonate 7-phosphate_C7H13O10P + Orthophosphate_H3O4P in the cytoplasm. 3-deoxy-7-phosphoheptulonate synthase (EC 2.5.1.54), encoded by g196476.
- 2-Dehydro-3-deoxy-D-arabino-heptonate 7-phosphate_C7H13O10P -> Orthophosphate_H3O4P + 3-Dehydroquinate_C7H10O6 in the cytoplasm. Pentafunctional arom polypeptide (contains: 3-dehydroquinate synthase, 3-dehydroquinate dehydratase (3-dehydroquinase), shikimate 5-dehydrogenase, shikimate kinase, and EPSP synthase) (EC 4.2.3.4), encoded by g207929 or g207929.
- 3-Dehydroquinate_C7H10O6 -> H2O_H2O + 3-Dehydroshikimate_C7H8O5 in the cytoplasm. Catabolic 3-dehydroquinase (3-dehydroquinate dehydratase) (EC 4.2.1.10), encoded by g207929 or g207929.
- NADH_C21H29N7O14P2 + 3-Dehydroshikimate_C7H8O5 -> Shikimate_C7H10O5 + NAD(+)_C21H27N7O14P2 in the cytoplasm. Quinate 5-dehydrogenase (EC 1.1.1.24), encoded by g44404 or g51457.
- Quinate_C7H11O6 + NAD(+)_C21H27N7O14P2 <-> NADH_C21H29N7O14P2 + 3-Dehydroquinate_C7H10O6 in the cytoplasm. Quinate 5-dehydrogenase (EC 1.1.1.24), encoded by g44404 or g51457.
- Shikimate_C7H10O5 + ATP_C10H16N5O13P3 -> Shikimate 3-phosphate_C7H11O8P + ADP_C10H15N5O10P2 in the cytoplasm. Shikimate kinase I, II (EC 2.7.1.71), encoded by g207929 or g207929.
- Shikimate 3-phosphate_C7H11O8P + Phosphoenolpyruvate_C3H5O6P -> Orthophosphate_H3O4P + 5-O-(1-Carboxyvinyl)-3-phosphoshikimate_C10H13O10P in the cytoplasm. 3-phosphoshikimate-1-carboxyvinyltransferase (EC 2.5.1.19), encoded by g207929 or g207929.
- 3-Dehydroshikimate_C7H8O5 + NADPH_C21H30N7O17P3 -> Shikimate_C7H10O5 + NADP(+)_C21H28N7O17P3 in the cytoplasm. dehydroshikimate dehydrogenase (EC 1.1.1.25), encoded by g207929 or g207929.
- Prephenate_C10H10O6 + NADP(+)_C21H28N7O17P3 -> NADPH_C21H30N7O17P3 + 3-(4-Hydroxyphenyl)pyruvate_C9H8O4 + CO2_CO2 in the cytoplasm. Prephenate dehydrogenase (NADP+) (EC 1.3.1.13), encoded by g46999.
- L-Glutamate_C5H9NO4 + 3-(4-Hydroxyphenyl)pyruvate_C9H8O4 <-> 2-Oxoglutarate_C5H6O5 + L-Tyrosine_C9H11NO3 in the cytoplasm. Aspartate transaminase (EC 2.6.1.1), encoded by (((((g141281 or g45764) or g214397) or g214270) or g50187) or g186098) or g56390.
- Phenylpyruvate + L-Glutamate_C5H9NO4 <-> L-Phenylalanine_C9H11NO2 + 2-Oxoglutarate_C5H6O5 in the cytoplasm. Phenylalanine:alpha-ketoglutarate aminotransferase (EC 2.6.1.1), encoded by (((((g141281 or g45764) or g214397) or g214270) or g50187) or g186098) or g56390.
- Chorismate_C10H10O6 + L-Glutamine_C5H10N2O3 -> Pyruvate_C3H4O3 + Anthranilate_C7H7NO2 + L-Glutamate_C5H9NO4 in the cytoplasm. Anthranilate synthase (trpC) (EC 4.1.3.27), encoded by g52668.
- 5-Phospho-alpha-D-ribose 1-diphosphate_C5H13O14P3 + Anthranilate_C7H7NO2 -> N-(5-Phospho-D-ribosyl)anthranilate_C12H16NO9P + Pyrophosphate_H4O7P2 in the cytoplasm. Anthranilate phosphoribosyl transferase (EC 2.4.2.18), encoded by g51886.
- N-(5-Phospho-D-ribosyl)anthranilate_C12H16NO9P -> 1-(2-Carboxyphenylamino)-1-deoxy-D-ribulose 5-phosphate_C12H16NO9P in the cytoplasm. N-(5'-phosphoribosyl)-anthranilate isomerase (trpC) (EC 5.3.1.24), encoded by g52668.
- 1-(2-Carboxyphenylamino)-1-deoxy-D-ribulose 5-phosphate_C12H16NO9P -> H2O_H2O + Indoleglycerol phosphate + CO2_CO2 in the cytoplasm. Indoleglycerol phosphate synthase (trpC) (EC 4.1.1.48), encoded by g52668.
- L-Serine_C3H7NO3 + Indoleglycerol phosphate -> H2O_H2O + D-Glyceraldehyde 3-phosphate_C3H7O6P + L-Tryptophan_C11H12N2O2 in the cytoplasm. Tryptophan synthetase (EC 4.2.1.20), encoded by (g52146 or g43841) or g183278.